EC 3.4.23.49: omptin (BRENDA) (part 3 of 4)
Reaction: Has a virtual requirement for Arg in the P1 position and a slightly less stringent preference for this residue in the P1' position, which can also contain Lys, Gly or Val.

kcat:
- 0.0005 s-1 for WEEGGRRIGRGGK-NH2 (22°C, recombinant mutant variant 1.2.19); Escherichia coli [Varadarajan 2005]
- 0.03 s-1 for WLAASRGAG; Escherichia coli [Hwang 2007]
- 0.031 s-1 for WCARVGKGRGR-NH2 (22°C, recombinant wild-type enzyme); Escherichia coli [Varadarajan 2005]
- 0.17 s-1 for WLAASRGAG; Escherichia coli [Hwang 2007]
- 0.3 s-1 for Ac-GLLGDFFRKSKEKIGC (pH and temperature not specified in the publication); Escherichia coli [Wood 2017]
- 0.3 s-1 for WEEGGRRIGRGGK-NH2 (22°C, recombinant mutant D208G); Escherichia coli [Varadarajan 2005]
- 0.4 s-1 for WEEGGRRIGRGGK-NH2 (22°C, recombinant mutant variant 1.3.19); Escherichia coli [Varadarajan 2005]
- 0.6 s-1 for WLSERRGAG; Escherichia coli [Hwang 2007]
- 0.64 s-1 for 2-aminobenzoyl-KMRSSKQ-N1-(2,4-dinitrophenyl)ethane-1,2-diamine (pH 4.5, 40°C); Phanerodontia chrysosporium [da Silva 2017]
- 0.8 s-1 for 2-aminobenzoyl-KNRSSKQ-N1-(2,4-dinitrophenyl)ethane-1,2-diamine (pH 4.5, 40°C); Phanerodontia chrysosporium [da Silva 2017]
- 0.824 s-1 for 2-aminobenzoyl-KQRSSKQ-N1-(2,4-dinitrophenyl)ethane-1,2-diamine (pH 4.5, 40°C); Phanerodontia chrysosporium [da Silva 2017]
- 1.15 s-1 for 2-aminobenzoyl-KLRSSKQ-N1-(2,4-dinitrophenyl)ethane-1,2-diamine (pH 4.5, 40°C); Phanerodontia chrysosporium [da Silva 2017]
- 1.2 s-1 for WLAAKKGAG; Escherichia coli [Hwang 2007]
- 1.2 s-1 for WLARRRGAG (different cleavage sites used by OmpP or OmpT proteases); Escherichia coli [Hwang 2007]
- 1.5 s-1 for WLSERRGAG; Escherichia coli [Hwang 2007]
- 1.54 s-1 for 2-aminobenzoyl-KLKSSKQ-N1-(2,4-dinitrophenyl)ethane-1,2-diamine (pH 4.5, 40°C); Phanerodontia chrysosporium [da Silva 2017]
- 1.6 s-1 for WCARVGKGRGR-NH2 (22°C, recombinant mutant D208G); Escherichia coli [Varadarajan 2005]
- 1.7 s-1 for WCARVGKGRGR-NH2 (22°C, recombinant mutant variant 1.3.19); Escherichia coli [Varadarajan 2005]
- 12.9 s-1 for Ac-GLLGDFARRAKEKIGC (pH and temperature not specified in the publication); Escherichia coli [Wood 2017]
- 13 s-1 for WLAAKKGAG; Escherichia coli [Hwang 2007]
- 13 s-1 for WLAARRGAG; Escherichia coli [Hwang 2007]
- 130 s-1 for WLAARRGRG; Escherichia coli [Hwang 2007]
- 1560 s-1 for ELRLYRRHHG (pH 8.3, 37°C); Escherichia coli [Okuno 2002a]
- 168 s-1 for WLSARRGAG; Escherichia coli [Hwang 2007]
- 18 s-1 for IAA-Arg-Arg-p-nitroanilide (pH 6.5, 37°C, variant G216K/K217G); Escherichia coli [Kramer 2000]
- 192 s-1 for 2-aminobenzoyl-ARRA-3-[(2,4-dinitrophenyl)amino]-L-alanyl-Gly (pH 8.3, 37°C); Escherichia coli [Dekker 2001]
- 2.2 s-1 for WCARVGKGRGR-NH2 (22°C, recombinant mutant variant 1.2.19); Escherichia coli [Varadarajan 2005]
- 2.2 s-1 for WLARRRGAG (different cleavage sites used by OmpP or OmpT proteases); Escherichia coli [Hwang 2007]
- 2.3 s-1 for WCARVGKGRGR-NH2 (22°C, recombinant mutant S223R); Escherichia coli [Varadarajan 2005]
- 2280 s-1 for o-aminobenzoyl-Ala-Arg-Arg-Ala-3-nitrotyrosine-NH2 (pH 6.5, 37°C, wild-type, purified from outer membrane); Escherichia coli [Kramer 2000]
- 23.4 s-1 for ELRLYRNHHG (pH 8.3, 37°C); Escherichia coli [Okuno 2002a]
- 2380 s-1 for 2-aminobenzoyl-AKKA-3-[(2,4-dinitrophenyl)amino]-L-alanyl-Gly (pH 8.3, 37°C); Escherichia coli [Dekker 2001]
- 24 s-1 for IAA-Arg-Arg-p-nitroanilide (pH 6.5, 37°C, wild-type, purified from outer membrane and wild-type, recombinant expressed); Escherichia coli [Kramer 2000]
- 2400 s-1 for aminobenzoyl-Ala-Lys-Lys-Ala-3-(dinitrophenyl)diaminopropionic acid-Gly (pH 8.3, 37°C); Escherichia coli [Dekker 2001]
- 2460 s-1 for o-aminobenzoyl-Ala-Arg-Arg-Ala-3-nitrotyrosine-NH2 (pH 6.5, 37°C, wild-type, recombinant expressed in Escherichia coli); Escherichia coli [Kramer 2000]
- 3.4 s-1 for WEEGGRRIGRGGK (used as a control substrate for determination of the activity of OmpT protease); Escherichia coli [Hwang 2007]
- 37 s-1 for WLRARRGAG; Escherichia coli [Hwang 2007]
- 372 s-1 for RLRLYKRHHG (pH 7.0, 25°C); Escherichia coli [Okuno 2002b]
- 3720 s-1 for ELRLYKRHHG (pH 7.0, 25°C); Escherichia coli [Okuno 2002b]
- 3720 s-1 for ELRLYKRHHG (pH 8.3, 37°C); Escherichia coli [Okuno 2002a]
- 378 s-1 for RLELYKRHHG (pH 7.0, 25°C); Escherichia coli [Okuno 2002b]
- 5 s-1 for WLATRRGAG; Escherichia coli [Hwang 2007]
- 5 s-1 for WLRARRGAG; Escherichia coli [Hwang 2007]
- 57.6 s-1 for Ac-GLLGDFFRRVKEKIGC (pH and temperature not specified in the publication); Escherichia coli [Wood 2017]
- 612 s-1 for 2-aminobenzoyl-ARKA-3-[(2,4-dinitrophenyl)amino]-L-alanyl-Gly (pH 8.3, 37°C); Escherichia coli [Dekker 2001]
- 660 s-1 for ELELYKRHHG (pH 7.0, 25°C); Escherichia coli [Okuno 2002b]
- 67 s-1 for WLSARRGAG; Escherichia coli [Hwang 2007]
- 738 s-1 for 2-aminobenzoyl-AKRA-3-[(2,4-dinitrophenyl)amino]-L-alanyl-Gly (pH 8.3, 37°C); Escherichia coli [Dekker 2001]
- 78 s-1 for 2-aminobenzoyl-RRA-3-[(2,4-dinitrophenyl)amino]-L-alanyl-Gly (pH 8.3, 37°C); Escherichia coli [Dekker 2001]
- 8 s-1 for WLAARRGAG; Escherichia coli [Hwang 2007]
- 8.8 s-1 for WEEGGRRIGRGGK (used as a control substrate for determination of the activity of OmpT protease); Escherichia coli [Hwang 2007]
- 8.8 s-1 for WEEGGRRIGRGGK-NH2 (22°C, recombinant wild-type enzyme); Escherichia coli [Varadarajan 2005]
- 84 s-1 for 2-aminobenzoyl-IRRA-3-[(2,4-dinitrophenyl)amino]-L-alanyl-Gly (pH 8.3, 37°C); Escherichia coli [Dekker 2001]
- 9 s-1 for WLATRRGAG; Escherichia coli [Hwang 2007]
- 900 s-1 for WLAARRGRG; Escherichia coli [Hwang 2007]
- 96 s-1 for o-aminobenzoyl-Ala-Arg-Arg-Ala-3-nitrotyrosine-NH2 (pH 6.5, 37°C, variant G216K/K217G); Escherichia coli [Kramer 2000]

kcat/KM:
- 16.3 mM-1 s-1 for Ac-GLLGDFFRKSKEKIGC (pH and temperature not specified in the publication); Escherichia coli [Wood 2017]
- 1860 mM-1 s-1 for 2-aminobenzoyl-KNRSSKQ-N1-(2,4-dinitrophenyl)ethane-1,2-diamine (pH 4.5, 40°C); Phanerodontia chrysosporium [da Silva 2017]
- 2000 mM-1 s-1 for 2-aminobenzoyl-KQRSSKQ-N1-(2,4-dinitrophenyl)ethane-1,2-diamine (pH 4.5, 40°C); Phanerodontia chrysosporium [da Silva 2017]
- 2133 mM-1 s-1 for 2-aminobenzoyl-KMRSSKQ-N1-(2,4-dinitrophenyl)ethane-1,2-diamine (pH 4.5, 40°C); Phanerodontia chrysosporium [da Silva 2017]
- 2406 mM-1 s-1 for 2-aminobenzoyl-KLKSSKQ-N1-(2,4-dinitrophenyl)ethane-1,2-diamine (pH 4.5, 40°C); Phanerodontia chrysosporium [da Silva 2017]
- 4732 mM-1 s-1 for 2-aminobenzoyl-KLRSSKQ-N1-(2,4-dinitrophenyl)ethane-1,2-diamine (pH 4.5, 40°C); Phanerodontia chrysosporium [da Silva 2017]
- 4792 mM-1 s-1 for 2-aminobenzoyl-KLRSSKQ-N1-(2,4-dinitrophenyl)ethane-1,2-diamine (pH 4.5, 40°C); Phanerodontia chrysosporium [da Silva 2017]
- 573.3 mM-1 s-1 for Ac-GLLGDFARRAKEKIGC (pH and temperature not specified in the publication); Escherichia coli [Wood 2017]
- 6127.7 mM-1 s-1 for Ac-GLLGDFFRRVKEKIGC (pH and temperature not specified in the publication); Escherichia coli [Wood 2017]

Specific activity:
- comparative proteome analysis of chloramphenicol-resistant Escherichia coli, two-dimensional electrophoresis, MALDI-TOF mass spectroscopy and Western blotting performed, differential protein expression profiles with and without chloramphenicol treatment shown, antimicrobial susceptibility tested, OmpT protease identified as critically altered protein in chloramphenicol-resistant Escherichia coli, mutant analysis performed; Escherichia coli [Li 2007]
- effects of OmpT protease on colony-forming ability and production of fibrous protein polymers determined, involvement of OmpT protease in protein quality control within the cell discussed; Escherichia coli [Ono 2007]
- enzyme-LPS activity in endotoxin units; Escherichia coli [Brandenburg 2005]
- phage display applied to analyse substrate specificity of OmpP protease in comparison to OmpT protease, different substrate specificities between OmpP and OmpT proteases determined and discussed as important for inactivation of cationic antimicrobial peptides, cleavage products determined by mass spectrometry, sequence comparison and structural models of OmpP and OmpT proteins shown, effects of ompP and ompT protein on protamine resistance determined; Escherichia coli [Hwang 2007]
- phage display applied to analyse substrate specificity of OmpT protease in comparison to OmpP protease, different substrate specificities between OmpT and OmpP proteases determined and discussed as important for inactivation of cationic antimicrobial peptides, cleavage products determined by mass spectrometry, sequence comparison and structural models of OmpP and OmpT proteins shown, effects of ompP and ompT protein on protamine resistance determined; Escherichia coli [Hwang 2007]
- strains expressing OmpT protease shown to cleave colicin E1 at the residues K84 and K95 in the N-terminal translocation domain, leading to the removal of the TolQA box essential for cytotoxicity of colicin E1, in vivo data indicating effects of OmpT protease on colicin E1 cell-killing activity shown; Escherichia coli [Masi 2007]
- structural and functional relationships for wild-type and mutated OmpT proteins investigated, relevant case of the Michaelis complex of the outer-membrane protease T (OmpT) analyzed by a hybrid molecular mechanics/coarse-grained (MM/CG) approach, structural explanation for decreased catalytic activity of the mutants S99A and H212A given; Escherichia coli [Neri 2008]
- studies on development of a new substrate phage system, construction of a random hexapeptide library described, selection of the phage display library with OmpT protease to demonstrate application of the infectivity-modulated phage display IMOP; Escherichia coli [Chaparro-Riggers 2006]
- 58.7 µmol/min/mg; Escherichia coli [Sugimura 1988]
- 750 µmol/min/mg (pH 4.5, 40°C); Phanerodontia chrysosporium [da Silva 2017]

Function:
- PgtE three-dimensional structure homology modelling using structure with PDB ID 1I78 as a template. Residues Glu29, Leu30, His 208, Phe 215, Glu 217 and Ala 275 occupy the active site; Salmonella enterica subsp. enterica serovar Typhi [Samykannu 2018]
- acidic residues in the active site are the catalytic pairs Asp83-Asp85 and His212-Asp210; Escherichia coli [Wood 2017]
- evolution (comparative analysis of the sequences of the pro-omptin Pla (EC 3.4.23.48) with other omptin family proteases, such as PgtE from Salmonella enterica, SopA from Shigella flexneri, and OmpT and OmpP from Escherichia coli reveals the location of predicted linear B-cell epitopes in either identical positions or in a very close proximity to all nine Pla epitopes predicted from library, and identified serologically using human anti-Pla antisera, overview); Escherichia coli, Salmonella enterica subsp. enterica serovar Typhimurium [Feodorova 2019]
- evolution (the difference in CroP and OmpT substrate specificity suggests that omptins evolved in response to the substrates present in their host microenvironments); Escherichia coli, Citrobacter rodentium [Brannon 2015b]
- evolution (the enzyme belongs to the omptin family of enzymes); Escherichia coli, Citrobacter rodentium, Salmonella enterica subsp. enterica serovar Typhi [Brannon 2015a, Samykannu 2018]
- malfunction (Escherichia coli BL21(DE3) strain, which does not possess the ompT gene, no proteolysis of ZF-RNase-3 is observed); Escherichia coli DH5[alpha] [Zanfardino 2010]
- malfunction (deletion of croP in Citrobacter rodentium results in higher susceptibility to alpha-helical antimicrobial peptides, indicating a direct role of CroP in antimicrobial peptide resistance. Transcriptional activation of PhoP-regulated genes by alpha-helical antimicrobial peptides is restored in the croP mutant); Citrobacter rodentium ICC168 [Le Sage 2009]
- malfunction (human neutrophils interact less with serum-opsonized FITC-stained Salmonella enterica strain 14028R than with the isogenic DELTApgtE strain 14028R-1); Salmonella enterica subsp. enterica serovar Typhimurium [Riva 2015]
- malfunction (using gene deletions, it is demonstrated that bacterial inactivation of tissue factor pathway inhibitor (TFPI) requires omptin expression); Escherichia coli, Salmonella enterica [Yun 2009]
- metabolism (expression of PgtE is regulated by the SlyA regulator, which, on the other hand, is regulated by the PhoP/Q regulatory system which senses and responses to alpha-helical cationic antimicrobial peptides that are substrates for PgtE degradation); Salmonella enterica subsp. enterica serovar Typhimurium [Korhonen 2015]
- metabolism (the breakdown of factors B and H is critically dependent on the direct proteolytic activity exerted by omptins); Salmonella enterica subsp. enterica serovar Typhimurium [Riva 2015]
- physiological function (Citrobacter rodentium inactivates antimicrobial peptides (AMPs) and activates plasminogen into plasmin, respectively. CroP preferentially cleaves unstructured antimicrobial peptides (AMPs)); Citrobacter rodentium [Brannon 2015b]
- physiological function (CroP greatly contributes to the protection of the outer membrane from antimicrobial peptides damage by actively degrading alpha-helical antimicrobial peptides before they reach the periplasmic space. Resistance to alpha-helical antimicrobial peptides by the extracellular pathogen Citrobacter rodentium relies primarily on the CroP outer membrane protease); Citrobacter rodentium ICC168 [Le Sage 2009]
- physiological function (Escherichia coli OmpT inactivates antimicrobial peptides (AMPs) and activates plasminogen into plasmin, respectively); Escherichia coli [Brannon 2015b]
- physiological function (OmpT is involved in the antimicrobial properties of Arg- and Lys-rich histones and the modes of antimicrobial action of these histones are different); Escherichia coli [Tagai 2011]
- physiological function (PgtE of the enteropathogen Salmonella enterica is a surface-exposed, transmembrane beta-barrel proteases of the omptin family that exhibit a complex array of interactions with the hemostatic systems in vitro, the protease is an established virulence factor. PgtE proteolysis targets control aspects of fibrinolysis, and mimicry of matrix metalloproteinases enhances cell migration that should favor the intracellular spread of the bacterium. The enzymatic activity of the protease is strongly influenced by the environment-induced variations in lipopolysaccharide that binds to the beta-barrel. The protease cleaves the tissue factor pathway inhibitor and thus also expresses procoagulant activity. PgtE effectively suppresses the regulatory proteins PAI-1, alpha2AP, and TAFI and activates scu-PA to active urokinase. PgtE addresses the control systems rather than direct plasminogen activation. Another mechanism by which PgtE can enhance cell motility and bacteria-phagocyte encounters is its ability to degrade gelatine and to activate the matrix metalloproteinase 9 (procollagenase) secreted from macrophages. PgtE also enhances multiplication of Salmonella enterica inside murine macrophages, where degradation of cationic antimicrobial peptides seems an important function of PgtE. PgtE also inactivates the complement regulatory proteins factors B and H and reduces opsonophacytosis of Salmonella enterica); Salmonella enterica subsp. enterica serovar Typhimurium [Korhonen 2015]
- physiological function (deletion mutant is more susceptible to alpha-helical antimicrobial peptides); Escherichia coli [Thomassin 2012]
- physiological function (ompT deletion mutants are more susceptible to low molecular weight cationic peptides purified from human urine than wild-type strains. OmpT may help Escherichia coli persist longer in the urinary tract by enabling it to resist the antimicrobial activity of urinary cationic peptides); Escherichia coli [Hui 2010]
- physiological function (polymer exclusion experiments are used to probe the pore dimensions of the Vibrio cholerae OmpU and OmpT porins. The results show the lack of strict correlation between the conductance and pore size measured by polymer exclusion, as OmpT has a lower molecular weight cut off than OmpU, although its conductance is larger); Vibrio cholerae serotype O1 [Duret 2010]
- physiological function (the virulence factor PgtE is an outer membrane protease (omptin) of the zoonotic pathogen Salmonella enterica. PgtE of Salmonella enterica interferes with the alternative complement pathway by cleaving factors B and H. In human serum, C3 cleavage is dependent on proteolytically active PgtE. PgtE inhibits opsonization of Slamonella enterica strain 14028R. Cleavage of H abolishes its complement regulatory activity leading to increased formation of C3b, whereas cleavage of B leads to fewer active C3 convertases and decreased formation of C3b. PgtE competes with B and H for C3/C3b cleavage, because B fragment Bb in the C3-convertase cleaves C3, and H is a cofactor for C3b cleavage by factor I); Salmonella enterica subsp. enterica serovar Typhimurium [Riva 2015]

Expression:
- PgtE of Salmonella enterica is not expressed under normal laboratory conditions, but the transcription of pgtE is high in mouse macrophages where the degradation of alpha2AP by Salmonella enterica cells also is high. Expression of PgtE is regulated by the SlyA regulator; Salmonella enterica subsp. enterica serovar Typhimurium [Korhonen 2015]
- expression of the ompT gene is higher in EHEC strains than in EPEC strains; Escherichia coli [Thomassin 2012]
- down-regulated (croP trancription is reduced in DELTAPhoPQ (two-component system composed of the sensor kinase PhoQ and the cognate response regulator PhoP), indicating that croP expression is partly under under the control of PhoP); Citrobacter rodentium ICC168 [Le Sage 2009]
- up-regulated (OmpT expression levels are higher at 37°C than at 30°C); Escherichia coli [Salunkhe 2010]
- up-regulated (expression is induced by growth in low Mg21, and deletion of PhoP dramatically reduces omptin protease activity, transcriptional regulation, and protein levels. Mutation of the putative PhoP-binding site in the ompT promoter abrogates PhoP-dependent expression); Escherichia coli, Citrobacter rodentium [Cho 2023]

Localisation:
- extracellular; Phanerodontia chrysosporium [da Silva 2017]
- membrane (integral membrane protease, outer membrane, membrane bound); Escherichia coli [Dekker 2001, Goldberg 1997, Okuno 2002a, Okuno 2002b, Vandeputte-Rutten 2001, Kramer 2000, Kramer 2001]
- outer membrane; Escherichia coli, Yersinia pestis, Salmonella enterica, Shigella flexneri, Erwinia pyrifoliae, Escherichia coli K-12 [Grodberg 1988, Mangel 1994, Okuno 2004, Kukkonen 2004, McCarter 2004, Varadarajan 2005, Neri 2008, Masi 2007, Hwang 2007, Li 2007]
- outer membrane (associated); Escherichia coli [Sugimura 1988]
- outer membrane (cell surface); Escherichia coli [Ono 2007, Hwang 2007]
- outer membrane (dimyristoylphosphatidylcholine lipid bilayer embedded beta-barrel); Escherichia coli [Baaden 2004]
- outer membrane (enzyme incorporation mechanism into membranes, overview); Escherichia coli [Brandenburg 2005]

Variants:
- complementation of strain BL21 producing fusion protein GST-Sup35NM with the wild-type OmpT-gene restores colony-forming ability; Escherichia coli [Ono 2007]
- construction of Salmonella enterica mutant DELTApgtE strain 14028R-1 from the isogenic virulent wild-type strain 14028R. Mutant strain 14028R-1 is inactive with factor H and B. Complementation of 14028R-1 with pgtE-encoding pMRK3 recovers the activity toward B and H; Salmonella enterica subsp. enterica serovar Typhimurium [Riva 2015]
- generation of a Citrobacter rodentium DELTAcroP strain; Citrobacter rodentium [Brannon 2015a]
- generation of a deletion mutant DELTAcroP; Citrobacter rodentium [Brannon 2015b]
- generation of a deletion mutant DELTAompT; Escherichia coli [Brannon 2015b]
- random mutagenesis of gene ompT, screening for mutant variants with altered cleavage specificity, e.g. mutant variants 1.2.19 and 1.3.19 exhibits higher specificity for the cleavage site A-R and lower specificity for R-R than the wild-type; Escherichia coli [Varadarajan 2005]
- referring to the classical Lpp-OmpA (LOA) display system, the signal peptide and nine amino acids of the mature outer membrane prolipoprotein Lpp are fused to the transmembrane domain comprising five beta-strands of truncated OmpT to generate a Lpp-OmpT (LOT) display system. The C-terminal fusion strategy is used to fuse a small peptide (His tag) and red fluorescent protein (mCherry) to the C-terminus of LOT. Exposed histidine tags present in recombinant proteins form complexes with transition metal ions such as Ni2+, Zn2+, Cu2+, and Fe3+. Adsorption analysis of cells expressing the chimeric mutant protein using Cu2+, adhesion of surface engineered cells to Cu2+-chelating sepharose beads, method evaluation, overview; Escherichia coli [Hui 2019]
- swapping of ten amino acid residues at two surface loops of Pla and membrane protease Epo of the plant pathogenic Erwinia pyrifoliae introduces plasminogen activation capacity in Epo and inactivates the function in Pla; Erwinia pyrifoliae [Haiko 2011]
- D206A (site-directed mutagenesis, inacticve catalytic site mutant); Salmonella enterica subsp. enterica serovar Typhimurium [Riva 2015]
- D208A (introduced as silent mutation in plasmids, transformation with plasmids); Escherichia coli [Kramer 2001]
- D208G (site-directed mutagenesis, the mutant enzyme shows increased specificity for the A-R cleavage site compared to the wild-type enzyme); Escherichia coli [Varadarajan 2005]
- D210A (introduced as silent mutation in plasmids, transformation with plasmids); Escherichia coli [Kramer 2001]
- D210A (site-directed mutagenesis by overlap extension PCR); Citrobacter rodentium [Brannon 2015a]
- D43A (introduced as silent mutation in plasmids, transformation with plasmids); Escherichia coli [Kramer 2001]
- D83A (introduced as silent mutation in plasmids, transformation with plasmids); Escherichia coli [Kramer 2001]
- D85A (introduced as silent mutation in plasmids, transformation with plasmids); Escherichia coli [Kramer 2001]
- D97A (introduced as silent mutation in plasmids, transformation with plasmids); Escherichia coli [Kramer 2001]
- D97A (site-directed mutagenesis, mutant shows altered cleavage specificity compared to the wild-type enzyme, substrate specificity with fusion protein, overview); Escherichia coli [Okuno 2004]
- D97C (site-directed mutagenesis, mutant shows altered cleavage specificity compared to the wild-type enzyme, substrate specificity with fusion protein, overview); Escherichia coli [Okuno 2004]
- D97F (site-directed mutagenesis, mutant shows altered cleavage specificity compared to the wild-type enzyme, substrate specificity with fusion protein, overview); Escherichia coli [Okuno 2004]
- D97H (site-directed mutagenesis, mutant shows altered cleavage specificity compared to the wild-type enzyme, preference for human calcitonin precursor, substrate specificity with fusion protein, overview); Escherichia coli [Okuno 2004]
- D97L (site-directed mutagenesis, mutant shows altered cleavage specificity compared to the wild-type enzyme, preference for human adrenocarticotropic hormone, substrate specificity with fusion protein, overview); Escherichia coli [Okuno 2004]
- D97M (site-directed mutagenesis, mutant shows altered cleavage specificity compared to the wild-type enzyme, preference for a fusion peptide substrate with the sequence R-R-R-A-R*-motilin, substrate specificity with fusion protein, overview); Escherichia coli [Okuno 2004]
- D97N (site-directed mutagenesis, mutant shows altered cleavage specificity compared to the wild-type enzyme, substrate specificity with fusion protein, overview); Escherichia coli [Okuno 2004]
- D97Q (site-directed mutagenesis, mutant shows altered cleavage specificity compared to the wild-type enzyme, substrate specificity with fusion protein, overview); Escherichia coli [Okuno 2004]
- D97S (site-directed mutagenesis, mutant shows altered cleavage specificity compared to the wild-type enzyme, substrate specificity with fusion protein, overview); Escherichia coli [Okuno 2004]
- D97T (site-directed mutagenesis, mutant shows altered cleavage specificity compared to the wild-type enzyme, substrate specificity with fusion protein, overview); Escherichia coli [Okuno 2004]
- E111A (introduced as silent mutation in plasmids, transformation with plasmids); Escherichia coli [Kramer 2001]
- E136A (introduced as silent mutation in plasmids, transformation with plasmids); Escherichia coli [Kramer 2001]
- E193A (introduced as silent mutation in plasmids, transformation with plasmids); Escherichia coli [Kramer 2001]
- E250A (introduced as silent mutation in plasmids, transformation with plasmids); Escherichia coli [Kramer 2001]
- E27A (introduced as silent mutation in plasmids, transformation with plasmids); Escherichia coli [Kramer 2001]
- G216K/K217G (recombinant ompT variant in order to abolish autoproteolysis); Escherichia coli [Vandeputte-Rutten 2001, Kramer 2000]
- G216K/K217G (site-directed mutagenesis, mutation to remove the dibasic proteolysis site. The mutant has a circa 30% lower activity than wild-type OmpT); Escherichia coli [Wood 2017]
- H212A (molecular mechanics/coarse-grained (MM/CG) simulation applied); Escherichia coli [Neri 2008]
- H212A (site-directed mutagenesis by overlap extension PCR); Citrobacter rodentium [Brannon 2015a]
- S223R (site-directed mutagenesis, the mutant enzyme shows increased specificity for the A-R cleavage site and overall reduced activity compared to the wild-type enzyme); Escherichia coli [Varadarajan 2005]
- S99A (molecular mechanics/coarse-grained (MM/CG) simulation applied); Escherichia coli [Neri 2008]
- S99A/G216K/K217G (recombinant ompT variant in order to abolish autoproteolysis); Escherichia coli [Vandeputte-Rutten 2001]

References:
[Sugimura 1988] Sugimura, K.; Nishihara, T. Purification, characterization, and primary structure of Escherichia coli protease VII with specificity for paired basic residues: identity of protease VII and OmpT (1988), J. Bacteriol., 170, 5625-5632.
[Grodberg 1988] Grodberg, J.; Lundrigan, M.D.; Toledo, D.L.; Mangel, W.F.; Dunn, J.J. Complete nucleotide sequence and deduced amino acid sequence of the ompT gene of Escherichia coli K-12 (1988), Nucleic Acids Res., 16, 1209.
[Mangel 1994] Mangel, W.F.; Toledo, D.L.; Brown, M.T.; Worzalla, K.; Lee, M.; Dunn, J.J. Omptin: an Escherichia coli outer membrane proteinase that activates plasminogen (1994), Methods Enzymol., 244, 384-399.
[Dekker 2001] Dekker, N.; Cox, R.C.; Kramer, R.A.; Egmond, M.R. Substrate specificity of the integral membrane protease ompT determined by spatially addressed peptide libraries (2001), Biochemistry, 40, 1694-1701.
[Goldberg 1997] Goldberg, M.D.; Canvin, J.R.; Freestone, P.; Andersen, C.; Laoudj, D.; Williams, P.H.; Holland, I.B.; Norris, V. Artifactual cleavage of E. coli H-NS by OmpT (1997), Biochimie, 79, 315-322.
[Okuno 2002a] Okuno, K.; Yabuta, M.; Kawanishi, K.; Ohsuye, K.; Ooi, T.; Kinoshita, S. Substrate specificity at the P1' site of Escherichia coli OmpT under denaturing conditions (2002), Biosci. Biotechnol. Biochem., 66, 127-134.
[Okuno 2002b] Okuno, K.; Yabuta, M.; Ohsuye, K.; Ooi, T.; Kinoshita, S. An analysis of target preferences of Escherichia coli outer-membrane endoprotease OmpT for use in therapeutic peptide production: efficient cleavage of substrates with basic amino acids at the P4 and P6 positions (2002), Biotechnol. Appl. Biochem., 36, 77-84.
[Vandeputte-Rutten 2001] Vandeputte-Rutten, L.; Kramer, R.A.; Kroon, J.; Dekker, N.; Egmond, M.R.; Gros, P. Crystal structure of the outer membrane protease OmpT from Escherichia coli suggests a novel catalytic site (2001), EMBO J., 20, 5033-5039.
[Kramer 2000] Kramer, R.A.; Zandwijken, D.; Egmond, M.R.; Dekker, N. In vitro folding, purification and characterization of Escherichia coli outer membrane protease OmpT (2000), Eur. J. Biochem., 267, 885-893.
[Kramer 2001] Kramer, R.A.; Vandeputte-Rutten, L.; de Roon, G.J.; Gros, P.; Dekker, N.; Egmond, M.R. Identification of essential acidic residues of outer membrane protease OmpT supports a novel active site (2001), FEBS Lett., 505, 426-430.
[Okuno 2004] Okuno, K.; Yabuta, M.; Ooi, T.; Kinoshita, S. Utilization of Escherichia coli outer-membrane endoprotease OmpT variants as processing enzymes for production of peptides from designer fusion proteins (2004), Appl. Environ. Microbiol., 70, 76-86.
[Baaden 2004] Baaden, M.; Sansom, M.S. OmpT: molecular dynamics simulations of an outer membrane enzyme (2004), Biophys. J., 87, 2942-2953.
[Brandenburg 2005] Brandenburg, K.; Garidel, P.; Schromm, A.B.; Andra, J.; Kramer, A.; Egmond, M.; Wiese, A. Investigation into the interaction of the bacterial protease OmpT with outer membrane lipids and biological activity of OmpT:lipopolysaccharide complexes (2005), Eur. Biophys. J., 34, 28-41.
[Kukkonen 2004] Kukkonen, M.; Korhonen, T.K. The omptin family of enterobacterial surface proteases/adhesins: from housekeeping in Escherichia coli to systemic spread of Yersinia pestis (2004), Int. J. Med. Microbiol., 294, 7-14.
[McCarter 2004] McCarter, J.D.; Stephens, D.; Shoemaker, K.; Rosenberg, S.; Kirsch, J.F.; Georgiou, G. Substrate specificity of the Escherichia coli outer membrane protease OmpT (2004), J. Bacteriol., 186, 5919-5925.
[Varadarajan 2005] Varadarajan, N.; Gam, J.; Olsen, M.J.; Georgiou, G.; Iverson, B.L. Engineering of protease variants exhibiting high catalytic activity and exquisite substrate selectivity (2005), Proc. Natl. Acad. Sci. USA, 102, 6855-6860.
[Neri 2008] Neri, M.; Baaden, M.; Carnevale, V.; Anselmi, C.; Maritan, A.; Carloni, P. Microseconds dynamics simulations of the outer-membrane protease T (2008), Biophys. J., 94, 71-78.
[Ono 2007] Ono, B.; Kimiduka, H.; Kubota, M.; Okuno, K.; Yabuta, M. Role of the ompT mutation in stimulated decrease in colony-forming ability due to intracellular protein aggregate formation in Escherichia coli strain BL21 (2007), Biosci. Biotechnol. Biochem., 71, 504-512.
[Chaparro-Riggers 2006] Chaparro-Riggers, J.F.; Breves, R.; Maurer, K.H.; Bornscheuer, U. Modulation of infectivity in phage display as a tool to determine the substrate specificity of proteases (2006), Chembiochem, 7, 965-970.
[Masi 2007] Masi, M.; Vuong, P.; Humbard, M.; Malone, K.; Misra, R. Initial steps of colicin E1 import across the outer membrane of Escherichia coli (2007), J. Bacteriol., 189, 2667-2676.
[Hwang 2007] Hwang, B.Y.; Varadarajan, N.; Li, H.; Rodriguez, S.; Iverson, B.L.; Georgiou, G. Substrate specificity of the Escherichia coli outer membrane protease OmpP (2007), J. Bacteriol., 189, 522-530.
[Li 2007] Li, H.; Lin, X.M.; Wang, S.Y.; Peng, X.X. Identification and antibody-therapeutic targeting of chloramphenicol-resistant outer membrane proteins in Escherichia coli (2007), J. Proteome Res., 6, 3628-3636.
[Duret 2010] Duret, G.; Delcour, A.H. Size and dynamics of the Vibrio cholerae porins OmpU and OmpT probed by polymer exclusion (2010), Biophys. J., 98, 1820-1829.
[Yun 2009] Yun, T.; Cott, J.; Tapping, R.; Slauch, J.; Morrissey, J. Proteolytic inactivation of tissue factor pathway inhibitor by bacterial omptins (2009), Blood, 113, 1139-1148.
[Zanfardino 2010] Zanfardino, A.; Pizzo, E.; Di Maro, A.; Varcamonti, M.; DAlessio, G. The bactericidal action on Escherichia coli of ZF-RNase-3 is triggered by the suicidal action of the bacterium OmpT protease (2010), FEBS J., 277, 1921-1928.
[Salunkhe 2010] Salunkhe, S.S.; Raiker, V.A.; Rewanwar, S.; Kotwal, P.; Kumar, A.; Padmanabhan, S. Enhanced fluorescent properties of an OmpT site deleted mutant of green fluorescent protein (2010), Microb. Cell Fact., 9, 26.
[Le Sage 2009] Le Sage, V.; Zhu, L.; Lepage, C.; Portt, A.; Viau, C.; Daigle, F.; Gruenheid, S.; Le Moual, H. An outer membrane protease of the omptin family prevents activation of the Citrobacter rodentium PhoPQ two-component system by antimicrobial peptides (2009), Mol. Microbiol., 74, 98-111.
[Haiko 2011] Haiko, J.; Laakkonen, L.; Westerlund-Wikstroem, B.; Korhonen, T.K. Molecular adaptation of a plant-bacterium outer membrane protease towards plague virulence factor Pla (2011), BMC Evol. Biol., 11, 43.
[Thomassin 2012] Thomassin, J.L.; Brannon, J.R.; Gibbs, B.F.; Gruenheid, S.; Le Moual, H. OmpT outer membrane proteases of enterohemorrhagic and enteropathogenic Escherichia coli contribute differently to the degradation of Human LL-37 (2012), Infect. Immun., 80, 483-492.
[Hui 2010] Hui, C.Y.; Guo, Y.; He, Q.S.; Peng, L.; Wu, S.C.; Cao, H.; Huang, S.H. Escherichia coli outer membrane protease OmpT confers resistance to urinary cationic peptides (2010), Microbiol. Immunol., 54, 452-459.
[Tagai 2011] Tagai, C.; Morita, S.; Shiraishi, T.; Miyaji, K.; Iwamuro, S. Antimicrobial properties of arginine- and lysine-rich histones and involvement of bacterial outer membrane protease T in their differential mode of actions (2011), Peptides, 32, 2003-2009.
[da Silva 2017] da Silva, R.R.; de Oliveira, L.C.; Juliano, M.A.; Juliano, L.; de Oliveira, A.H.; Rosa, J.C.; Cabral, H. Biochemical and milk-clotting properties and mapping of catalytic subsites of an extracellular aspartic peptidase from basidiomycete fungus Phanerochaete chrysosporium (2017), Food Chem., 225, 45-54 .
[Wood 2017] Wood, S.E.; Sinsinbar, G.; Gudlur, S.; Nallani, M.; Huang, C.F.; Liedberg, B.; Mrksich, M. A bottom-up proteomic approach to identify substrate specificity of outer-membrane protease OmpT (2017), Angew. Chem. Int. Ed. Engl., 56, 16531-16535 .
[Hui 2019] Hui, C.Y.; Guo, Y.; Liu, L.; Zheng, H.Q.; Wu, H.M.; Zhang, L.Z.; Zhang, W. Development of a novel bacterial surface display system using truncated OmpT as an anchoring motif (2019), Biotechnol. Lett., 41, 763-777 .
[Riva 2015] Riva, R.; Korhonen, T.K.; Meri, S. The outer membrane protease PgtE of Salmonella enterica interferes with the alternative complement pathway by cleaving factors B and H (2015), Front. Microbiol., 6, 63 .
[Brannon 2015a] Brannon, J.R.; Burk, D.L.; Leclerc, J.M.; Thomassin, J.L.; Portt, A.; Berghuis, A.M.; Gruenheid, S.; Le Moual, H. Inhibition of outer membrane proteases of the omptin family by aprotinin (2015), Infect. Immun., 83, 2300-2311 .
[Samykannu 2018] Samykannu, G.; Vijayababu, P.; Natarajan, J. Substrate specificities in Salmonella typhi outer membrane protease (PgtE) from omptin family - an in silico proteomic approach (2018), Inform. Med. Unlocked, 12, 6-13 .
[Brannon 2015b] Brannon, J.R.; Thomassin, J.L.; Gruenheid, S.; Le Moual, H. Antimicrobial peptide conformation as a structural determinant of omptin protease specificity (2015), J. Bacteriol., 197, 3583-3591 .
[Korhonen 2015] Korhonen, T.K. Fibrinolytic and procoagulant activities of Yersinia pestis and Salmonella enterica (2015), J. Thromb. Haemost., 13 Suppl 1, S115-S120 .
[Feodorova 2019] Feodorova, V.A.; Lyapina, A.M.; Zaitsev, S.S.; Khizhnyakova, M.A.; Sayapina, L.V.; Ulianova, O.V.; Ulyanov, S.S.; Motin, V.L. New promising targets for synthetic omptin-based peptide vaccine against Gram-negative pathogens (2019), Vaccines (Basel), 7, 36 .
[Cho 2023] Cho, Y.H.; Fadle Aziz, M.R.; Malpass, A.; Sutradhar, T.; Bashal, J.; Cojocari, V.; McPhee, J.B. Omptin proteases of enterobacterales show conserved regulation by the PhoPQ two-component system but exhibit divergent protection from antimicrobial host peptides and complement (2023), Infect. Immun., 91, e0051822.